Benzoate degradation in Escherichia coli DH1
Subsystem of iEcDH1_1363, a genome-scale metabolic model of Escherichia coli DH1. It holds 1 reaction and 1 gene.
The model file names no subsystems; reactions are grouped by the subsystem or pathway that their identifiers have in BiGG, VMH, KEGG or MetaCyc, so a group may be only a fragment of its pathway.

1. 3-oxoadipyl-CoA thiolase, EC 2.3.1.16, 2.3.1.174
   CoA + 3-Oxoadipyl-CoA => Acetyl-CoA + Succinyl-CoA  (cytosol)
   Genes: EcDH1_2248
   Rhea 19482, 19483; KEGG R00829; MetaNetX MNXR94967